Hierarchical layout of the EGFR1 pathway downloaded from the HPRD pathway database []
Detection of the dominant direction of information flow and feedback links in densely interconnected regulatory networks. Iaroslav Ispolatov, et al. BMC Bioinformatics. 2008;9:424-424. PMC2603427, Figure 5

Hierarchical layout of the EGFR1 pathway downloaded from the HPRD pathway database []. The optimal layout was achieved at 7 hierarchical layers. Five predicted anti-hierarchical links are shown in red.

Text mining of the figure suggests these Homo sapiens genes: AKT1, RAF1, ELK4, SRC, SH2D3C, CAV2, SMAD2, MYC, CASP9, JUN, PLSCR1, CBLB, GIT1, PTPN12, RGS16, EPS15, STAT3, CEACAM1, JAK2, PLD2, PLCG1, GRB2, CRK, STAT5B, TNK2, PRKCB, PRKCA, PRKCZ, PRKCG, CTNND1, SH3GL2, PLD1
